Reaction: a 9S rRNA = a 5S rRNA + 2 ssRNAs
Not balanced or not checked.
Compounds:
- a 9S rRNA (MNXM15117; metacycM:9S-RRNA)
- a 5S rRNA (MNXM38426; metacycM:5S-rRNAs)
- ssRNAs (MNXM733352; seedM:cpd28540), C15H21O22P4*5, charge -4, SMILES [*]OP(=O)([O-])OC[C@H]1O[C@@H]([*])[C@H](O)[C@@H]1OP(=O)([O-])OC[C@H]1O[C@@H]([*])[C@H](O)[C@@H]1OP(=O)([O-])OC[C@H]1O[C@@H]([*])[C@H](O)[C@@H]1OP(=O)([O-])O[*]

The same reaction in each source database:
- ModelSEED: 9S-RRNA = 5S-rRNAs + 2 ssRNAs

Names: RXN0-6522.c; RXN0-6522.p; ribonuclease E
EC numbers: 3.1.26.12 (ribonuclease E)
Source identifiers: ModelSEED rxn26418, ModelSEED rxn26419
MetaNetX MNXR177736
